EC 2.6.1.42: branched-chain-amino-acid transaminase (BRENDA) (part 9 of 12)
Reaction: L-leucine + 2-oxoglutarate = 4-methyl-2-oxopentanoate + L-glutamate

Protein in Arabidopsis thaliana: BCAT1 (Q93Y32), BCAT5 (Q9FYA6), BCAT4 (Q9LE06), BCAT6 (Q9LPM9), BCAT3 (Q9M401), BCAT2 (Q9M439) (BCAT1 (Q93Y32): AtBCAT-1; BCAT5 (Q9FYA6): AtBCAT-5; BCAT4 (Q9LE06): AtBCAT-4; BCAT6 (Q9LPM9): AtBCAT-6; BCAT3 (Q9M401): AtBCAT-3; BCAT2 (Q9M439): AtBCAT-2) [Diebold 2002]; six isoforms [Schuster 2005]; studied in [Schuster 2006]; BCAT6 (Q9LPM9) [Laechler 2015]
Natural substrates and products in Arabidopsis thaliana: enzyme may influence methionine levels and play an important role in the metabolism of the nonprotein amino acid alpha-aminobutanoate [Schuster 2005]
Substrates and products in Arabidopsis thaliana: L-2-aminobutanoate + 4-methylthio-2-oxo-butanoate <=> 2-oxobutanoate + L-methionine [Schuster 2005]; L-methionine + 2-oxobutanoate <=> 4-methylthio-2-oxobutanoate + L-2-aminobutanoate [Schuster 2005]; isoform Atbcat-1 is able to initiate degradation of all branched-chain amino acids [Schuster 2005]; L-homomethionine + 2-oxoglutarate -> 5-methylthio-2-oxopentanoate + L-glutamate [Schuster 2006]; L-leucine + 2-oxoglutarate -> 4-methyl-2-oxopentanoate + L-glutamate [Schuster 2006]; L-methionine + 2-oxoglutarate -> 4-methylsulfanyl-2-oxobutanoate + L-glutamate [Schuster 2006]; little or no activity is detected with L-isoleucine [Schuster 2006]; no activity is observed with 6-methylthio-2-oxohexanoate, 3-methyl-2-oxopentanoate, or 3-methyl-2-oxobutyrate [Schuster 2006]; 2-oxoglutarate + L-isoleucine <=> L-glutamate + 3-methyl-2-oxopentanoate [Laechler 2015]; 2-oxoglutarate + L-leucine <=> L-glutamate + 4-methyl-2-oxopentanoate [Laechler 2015]; 3-methyl-2-oxobutanoate + L-glutamate <=> L-valine + 2-oxoglutarate [Laechler 2015]; 4-methylthio-2-oxobutanoate + L-glutamate <=> L-methionine + 2-oxoglutarate [Laechler 2015]; L-glutamate + 3-methyl-2-oxopentanoate <=> 2-oxoglutarate + L-isoleucine [Laechler 2015]; L-glutamate + 4-methyl-2-oxopentanoate <=> 2-oxoglutarate + L-leucine [Laechler 2015]; L-methionine + 2-oxoglutarate <=> 4-methylthio-2-oxobutanoate + L-glutamate [Laechler 2015]; L-valine + 2-oxoglutarate <=> 3-methyl-2-oxobutanoate + L-glutamate [Laechler 2015]
KM in Arabidopsis thaliana: 0.045 mM for 4-methylsulfanyl-2-oxobutanoate [Schuster 2006]; 0.93 mM for L-methionine [Schuster 2006]; 4.86 mM for L-leucine [Schuster 2006]; 1.08 mM for 3-methyl-2-oxopentanoate (pH 8.3, 337°C) [Laechler 2015]; 2.64 mM for 4-methyl-2-oxopentanoate (pH 8.3, 337°C) [Laechler 2015]; 2.69 mM for 3-methyl-2-oxobutanoate (pH 8.3, 337°C) [Laechler 2015]; 2.83 mM for 4-methylthio-2-oxobutanoate (pH 8.3, 337°C) [Laechler 2015]; 3.27 mM for L-isoleucine (pH 8.3, 337°C) [Laechler 2015]; 3.34 mM for L-leucine (pH 8.3, 337°C) [Laechler 2015]; 4.41 mM for L-valine (pH 8.3, 337°C) [Laechler 2015]; 6.58 mM for L-methionine (pH 8.3, 337°C) [Laechler 2015]
Function in Arabidopsis thaliana: physiological function (mutant plants lacking the activities of isoforms bcat3, Bcat4, Bcat6 exhibit a clear macroscopic phenotype with smaller plants and abnormal leaf morphology. The triple mutant shows a dramatic reduction of Met-derived glucosinolate species down to 32 and 14% of wild-type levels in plant foliage and seeds, respectively, accompanied by a 46fold increase of free Met. 5?-Deoxy-5?-methylthioadenosine, an intermediate of the Met recycling pathway, accumulates to relative high amounts in the absence of the cytosolic Bcat4 and Bcat6) [Laechler 2015]
Localisation in Arabidopsis thaliana: cytoplasm (isoforms Atbcat-4, Atbcat-6) [Schuster 2005]; mitochondrion (isoform Atbcat-1) [Schuster 2005]; plastid (isoforms Atbcat-2, Atbcat-3, Atbcat-5) [Schuster 2005]; cytosol [Laechler 2015]
Source tissue in Arabidopsis thaliana: leaf (predominant expression of isoform Atbcat-1) [Schuster 2005]; isoforms Atbcat-1, Atbcat-3 are expressed in all tissues, isoforms Atbcat-4, Atbcat-6 mainly in tissues associated with transport function and meristematic tissues [Schuster 2005]; seedling (predominant expression of isoform Atbcat-1) [Schuster 2005]; cotyledon [Schuster 2006]; leaf [Schuster 2006]; phloem [Schuster 2006]
Molecular weight in Arabidopsis thaliana: 51900 Da (predicted mass) [Schuster 2006]
Cloning in Arabidopsis thaliana: expressed in Escherichia coli [Schuster 2006]
Purification in Arabidopsis thaliana: S-protein agarose chromatography [Schuster 2006]
Names used in Arabidopsis thaliana: At5g17310 [Schuster 2006]; BCAT4 [Schuster 2006]; branched-chain aminotransferase4 [Schuster 2006]; At1g50110 (locus name) [Laechler 2015]; Bcat6 [Laechler 2015]

Protein in Helicobacter pylori: Q0E9S8 [Saito 2007]; ilvE (O26004) [Bezsudnova 2017]
Reaction and mechanism in Helicobacter pylori: L-leucine + 2-oxoglutarate = 4-methyl-2-oxopentanoate + L-glutamate (reaction mechanism of aminotransferases via external aldimine, quinonoid intermediate, ketimine, and carbinolamine, overview) [Bezsudnova 2017]
Substrates and products in Helicobacter pylori: glycine + 2-oxoglutarate -> glyoxylate + L-glutamate (product: 0.4% of the activity with L-isoleucine) [Saito 2007]; L-aspartate + 2-oxoglutarate -> oxaloacetate + L-glutamate (product: 1.7% of the activity with L-isoleucine) [Saito 2007]; L-isoleucine + 2-oxoglutarate -> 3-methyl-2-oxopentanoate + L-glutamate [Saito 2007]; L-leucine + 2-oxoglutarate -> 4-methyl-2-oxopentanoate + L-glutamate [Saito 2007]; L-leucine + 2-oxoglutarate -> 4-methyl-2-oxopentanoate + L-glutamate (product: 70.1% of the activity with L-isoleucine) [Saito 2007]; L-methionine + 2-oxoglutarate -> 4-methylsulfanyl-2-oxobutanoate + L-glutamate (product: 2.9% of the activity with L-isoleucine) [Saito 2007]; L-phenylalanine + 2-oxoglutarate -> phenylpyruvate + L-glutamate (product: 0.9% of the activity with L-isoleucine) [Saito 2007]; L-valine + 2-oxoglutarate -> 3-methyl-2-oxobutanoate + L-glutamate [Saito 2007]; L-valine + 2-oxoglutarate -> 3-methyl-2-oxobutanoate + L-glutamate (product: 47.9% of the activity with L-isoleucine) [Saito 2007]; no or very weak activity is shown toward L-methionine, L-aspartate, L-phenylalanine, glycine and the D-enantiomers of leucine, isoleucine and valine [Saito 2007]; no substrate: L-asparagine, L-histidine, and L-lysine, D-isoleucine, D-leucine, D-valine, as well as both enantiomers of alanine, proline, and serine [Saito 2007]; glycine + 2-oxoglutarate <=> glyoxylate + L-glutamate [Bezsudnova 2017]; L-aspartate + 2-oxoglutarate <=> oxaloacetate + L-glutamate [Bezsudnova 2017]; L-isoleucine + 2-oxoglutarate <=> 3-methyl-2-oxopentanoate + L-glutamate (high activity) [Bezsudnova 2017]; L-leucine + 2-oxoglutarate <=> 4-methyl-2-oxopentanoate + L-glutamate [Bezsudnova 2017]; L-methionine + 2-oxoglutarate <=> 4-methylsulfanyl-2-oxobutanoate + L-glutamate [Bezsudnova 2017]; L-phenylalanine + 2-oxoglutarate <=> phenylpyruvate + L-glutamate [Bezsudnova 2017]; L-valine + 2-oxoglutarate <=> 3-methyl-2-oxobutanoate + L-glutamate [Bezsudnova 2017]; the substrate preference of 2-oxoacids is specific for 2-oxoglutarate, and for amino acids it is L-Ile > L-Leu > L-Val > L-Met = L-Asp = L-Phe > L-Gly [Bezsudnova 2017]
Cofactors in Helicobacter pylori: pyridoxal 5'-phosphate [Saito 2007]; pyridoxal 5'-phosphate (PLP, dependent on) [Bezsudnova 2017]
KM in Helicobacter pylori: 0.085 mM for 2-oxoglutarate (pH 8.0, 37°C) [Saito 2007, Bezsudnova 2017]; 0.085 mM for 2-oxoglutarate (in 50mM Tris-HCl buffer, pH 8.0, at 37°C) [Saito 2007]; 0.34 mM for L-isoleucine (pH 8.0, 37°C) [Saito 2007, Bezsudnova 2017]; 0.34 mM for L-isoleucine (in 50mM Tris-HCl buffer, pH 8.0, at 37°C) [Saito 2007]
Specific activity in Helicobacter pylori: 27.3 µmol/min/mg (pH 8.0, 37°C, substrate L-isoleucine) [Bezsudnova 2017]
Function in Helicobacter pylori: evolution (branched-chain amino acid aminotransferases (BCATs) differ from other (S)-selective transaminases (TAs) in 3D-structure and organization of the PLP-binding domain. Unlike other (S)-selective TAs, BCATs belong to the PLP fold type IV and are characterized by the proton transfer on the re-face of PLP, in contrast to the si-specificity of proton transfer in fold type I (S)-selective TAs. Moreover, BCATs are the only (S)-selective enzymes within fold type IV TAs. Dual substrate recognition in BCATs is implemented via the lock and key mechanism without side-chain rearrangements of the active site residues. Another feature of the active site organization in BCATs is the binding of the substrate alpha-COOH group on the P-side of the active site near the PLP phosphate group. Close localization of two charged groups seems to increase the effectiveness of external aldimine formation in BCAT catalysis) [Bezsudnova 2017]; metabolism (BCAT are the key enzymes of BCAA metabolism in all organisms) [Bezsudnova 2017]; structure-function analysis and substrate specificity, comparisons, overview [Bezsudnova 2017]; physiological function (branched-chain amino acid aminotransferases (BCATs) catalyze reversible stereoselective transamination of branched-chain amino acids (BCAAs) L-leucine, L-isoleucine, and L-valine. The catalysis proceeds through the ping-pong mechanism with the assistance of the cofactor pyridoxal 5'-phosphate (PLP)) [Bezsudnova 2017]
Subunits in Helicobacter pylori: dimer (2 * 37539, calculated, 2 * 36000, SDS-PAGE) [Saito 2007]; homodimer (2 * 37500, SDS-PAGE) [Bezsudnova 2017]
Molecular weight in Helicobacter pylori: 36000 Da (2 * 37539, calculated, 2 * 36000, SDS-PAGE) [Saito 2007]; 37539 Da (2 * 37539, calculated, 2 * 36000, SDS-PAGE) [Saito 2007]; 37540 Da (calculated from sequence of cDNA) [Saito 2007]; 68500 Da (gel filtration) [Saito 2007]
pH optimum in Helicobacter pylori: 8 [Saito 2007]; 8 (assay at) [Bezsudnova 2017]
Temperature optimum in Helicobacter pylori: 37 °C [Saito 2007]; 37 °C (assay at) [Bezsudnova 2017]
pI in Helicobacter pylori: 6.47 (calculated from sequence of cDNA) [Saito 2007]; 6.5 (calculated) [Saito 2007]
Purification in Helicobacter pylori: DEAE Toyopearl column chromatography, Phenyl Sepharose column chromatography, DEAE Sepharose column chromatography, Shodex KW-2003 gel filtration, and Butyl Toyopearl gel filtration [Saito 2007]
Names used in Helicobacter pylori: BcaT [Saito 2007, Bezsudnova 2017]; branched-chain amino acid aminotransferase [Saito 2007, Bezsudnova 2017]; IlvE [Bezsudnova 2017]

Protein in Deinococcus radiodurans: studied in [Chen 2007]; DR_1626 (Q9RTX5) [Chen 2012]
Substrates and products in Deinococcus radiodurans: L-isoleucine + 2-oxoglutarate -> 3-methyl-2-oxopentanoate + L-glutamate [Chen 2007]; L-leucine + 2-oxoglutarate -> 4-methyl-2-oxopentanoate + L-glutamate [Chen 2007]; L-valine + 2-oxoglutarate -> 3-methyl-2-oxobutanoate + L-glutamate [Chen 2007]; L-isoleucine + 2-oxoglutarate <=> 3-methyl-2-oxopentanoic acid + L-glutamate [Chen 2012]; L-leucine + 2-oxoglutarate <=> 4-methyl-2-oxopentanoic acid + L-glutamate [Chen 2012]; L-valine + 2-oxoglutarate <=> 3-methyl-2-oxobutanoic acid + L-glutamate [Chen 2012]
Cofactors in Deinococcus radiodurans: pyridoxal 5'-phosphate (required) [Chen 2007]; pyridoxal 5'-phosphate [Chen 2012]
Specific activity in Deinococcus radiodurans: 62.5% activity with 2-oxoisovalerate, 34.9% activity with 3-methyl-2-oxovalerate, 22.7% activity with 2-oxo-4-methylthiobutyrate, 57.1% activity with 2-oxohexanoate, 51.0% activity with 2-oxovalerate [Chen 2012]; 180 µmol/min/mg (substrates 2-oxoisocaproate and L-glutamate, pH 8.3, 25°C) [Chen 2012]
Variants in Deinococcus radiodurans: K202R (active site residue, no activity detected) [Chen 2012]; R145E (no activity detected) [Chen 2012]; Y71A/R145A (no activity detected) [Chen 2012]
Subunits in Deinococcus radiodurans: x * 41000, SDS-PAGE, x * 40891, calculated [Chen 2007]; homodimer (crystal structure) [Chen 2012]
Molecular weight in Deinococcus radiodurans: 40890 Da (ESI-tandem mass spectrometry) [Chen 2007]; 40891 Da (x * 41000, SDS-PAGE, x * 40891, calculated) [Chen 2007]; 40900 Da (SDS-PAGE) [Chen 2007]; 41000 Da (x * 41000, SDS-PAGE, x * 40891, calculated) [Chen 2007]
Thermal stability in Deinococcus radiodurans: 60 °C (stable at least for 10 min, about 40% activity after 10 min at 65%) [Chen 2012]
Crystal structure in Deinococcus radiodurans: diffraction to 2.5 A resolution, space group P212121 [Chen 2007]; hanging drop vapour diffusion method using 20% (w/v) PEG 8000 and 0.2 M MgCl2 in 0.1 M Tris buffer pH 8.5 [Chen 2007]; hanging-drop vapor diffusion method, PEG 8000, pH 7.4, 20°C [Chen 2012]
Cloning in Deinococcus radiodurans: expressed in Escherichia coli strain JM109 [Chen 2007]; expression in Escherichia coli [Chen 2007]; His-tagged protein expressed in Escherichia coli JM109 [Chen 2012]
Purification in Deinococcus radiodurans: His-tag Ni2+-NTA column chromatography [Chen 2007]; recombinant protein [Chen 2007]; immobilized metal ion affinity chromatography (Ni2+) [Chen 2012]
Names used in Deinococcus radiodurans: BcaT [Chen 2007]; branched-chain amino-acid aminotransferase [Chen 2007]; branched-chain aminotransferase [Chen 2012]

Protein in Canis lupus familiaris: dog [Kido 1988]
Substrates and products in Canis lupus familiaris: L-isoleucine + 2-oxoglutarate -> L-glutamate + 3-methyl-2-oxopentanoate [Kido 1988]; L-leucine + 2-oxoglutarate -> L-glutamate + 4-methyl-2-oxopentanoate [Kido 1988]; L-valine + 2-oxoglutarate -> L-glutamate + 3-methyl-2-oxobutanoate [Kido 1988]
Inhibitors (-) in Canis lupus familiaris: hydrazine [Kido 1988]; hydroxylamine [Kido 1988]; no inhibition with isonicotinic acid hydrazide or KCN [Kido 1988]; p-chloromercuribenzoate (isoenzyme I, complete inhibition, isoenzyme III only partially inhibited) [Kido 1988]; Semicarbazide (isoenzyme II is somewhat sensitive, isoenzyme I is not) [Kido 1988]
KM in Canis lupus familiaris: 1 mM for 2-oxoglutarate (pH 8.0, 37°C, isoenzyme III, isoleucine as amino group donor) [Kido 1988]; 1.4 mM for 2-oxoglutarate (pH 8.0, 37°C, isoenzyme III, leucine as amino group donor) [Kido 1988]; 1.7 mM for 2-oxoglutarate (pH 8.0, 37°C, isoenzyme III, valine as amino group donor) [Kido 1988]; 2.1 mM for 2-oxoglutarate (pH 8.0, 37°C, isoenzyme I, leucine as amino group donor) [Kido 1988]; 2.3 mM for L-leucine (pH 8.0, 37°C, isoenzyme III, 2-oxoglutarate as amino group acceptor) [Kido 1988]; 2.7 mM for 2-oxoglutarate (pH 8.0, 37°C, isoenzyme I, valine as amino group donor) [Kido 1988]; 3 mM for L-valine (pH 8.0, 37°C, isoenzyme III, 2-oxoglutarate as amino group acceptor) [Kido 1988]; 3.6 mM for L-leucine (pH 8.0, 37°C, isoenzyme I, 2-oxoglutarate as amino group acceptor) [Kido 1988]; 4.2 mM for L-isoleucine (pH 8.0, 37°C, isoenzyme III, 2-oxoglutarate as amino group acceptor) [Kido 1988]; 7.4 mM for L-valine (pH 8.0, 37°C, isoenzyme I, 2-oxoglutarate as amino group acceptor) [Kido 1988]; 10 mM for 2-oxoglutarate (pH 8.0, 37°C, isoenzyme I, isoleucine as amino group donor) [Kido 1988]; 22.2 mM for L-isoleucine (pH 8.0, 37°C, isoenzyme I, 2-oxoglutarate as amino group acceptor) [Kido 1988]
Specific activity in Canis lupus familiaris: 74 µmol/min/mg [Kido 1988]
Source tissue in Canis lupus familiaris: pancreas [Kido 1988]
Subunits in Canis lupus familiaris: dimer (2 * 43000, isoenzyme III, SDS-PAGE) [Kido 1988]; dimer (2 * 39000, isoenzyme I, SDS-PAGE) [Kido 1988]
Molecular weight in Canis lupus familiaris: 39000 Da (2 * 39000, isoenzyme I, SDS-PAGE) [Kido 1988]; 43000 Da (2 * 43000, isoenzyme III, SDS-PAGE) [Kido 1988]; 80000 Da (isoenzyme I, gel filtration) [Kido 1988]; 96000 Da (isoenzyme III, gel filtration) [Kido 1988]
pH optimum in Canis lupus familiaris: 8.5-9.5 (isoenzyme III) [Kido 1988]; 9 (isoenzyme I) [Kido 1988]
Thermal stability in Canis lupus familiaris: 65 °C (not inactivated by heating for 10 min) [Kido 1988]
Stability in Canis lupus familiaris: 2-mercaptoethanol protects against inactivation by sulfhydryl reagents [Kido 1988]

Protein in Thermococcus sp. CKU-1: studied in [Bezsudnova 2017]
Reaction and mechanism in Thermococcus sp. CKU-1: L-leucine + 2-oxoglutarate = 4-methyl-2-oxopentanoate + L-glutamate (reaction mechanism of aminotransferases via external aldimine, quinonoid intermediate, ketimine, and carbinolamine, overview) [Bezsudnova 2017]
Substrates and products in Thermococcus sp. CKU-1: 2-oxobutyrate + L-glutamate <=> 2-aminobutyrate + 2-oxoglutarate [Bezsudnova 2017]; 2-oxohexanoate + L-glutamate <=> L-norleucine + 2-oxoglutarate [Bezsudnova 2017]; 3-methyl-2-oxobutanoate + L-glutamate <=> L-valine + 2-oxoglutarate [Bezsudnova 2017]; beta-phenylpyruvate + L-glutamate <=> L-phenylalanine + 2-oxoglutarate [Bezsudnova 2017]; L-alanine + 2-oxoglutarate <=> pyruvate + L-glutamate [Bezsudnova 2017]; L-cysteine + 2-oxoglutarate <=> 2-oxo-3-thiobutyrate + L-glutamate [Bezsudnova 2017]; L-isoleucine + 2-oxoglutarate <=> 3-methyl-2-oxopentanoate + L-glutamate [Bezsudnova 2017]; L-leucine + 2-oxoglutarate <=> 4-methyl-2-oxopentanoate + L-glutamate [Bezsudnova 2017]; L-methionine + 2-oxoglutarate <=> 4-methylsulfanyl-2-oxobutanoate + L-glutamate [Bezsudnova 2017]; L-norleucine + 2-oxoglutarate <=> 2-oxohexanoate + L-glutamate [Bezsudnova 2017]; L-norvaline + 2-oxoglutarate <=> 2-oxovalerate + L-glutamate [Bezsudnova 2017]; L-phenylalanine + 2-oxoglutarate <=> beta-phenylpyruvate + L-glutamate [Bezsudnova 2017]; L-threonine + 2-oxoglutarate <=> 2-oxo-3-hydroxybutyrate + L-glutamate [Bezsudnova 2017]; L-tryptophan + pyruvate <=> 2-oxo-3-indolylpropanoate + L-alanine [Bezsudnova 2017]; L-tyrosine + 2-oxoglutarate <=> 4-hydroxyphenylpyruvate + L-glutamate [Bezsudnova 2017]; L-valine + 2-oxoglutarate <=> 3-methyl-2-oxobutanoate + L-glutamate [Bezsudnova 2017]; the substrate preference of 2-oxoacids is beta-phenylpyruvate > 2-oxobutyrate > 2-oxohexanoate > 2-oxoisovalerate > 4-methyl-2-oxovalerate > 2-oxoglutarate > 2-oxovalerate, and for amino acids it is L-Leu = L-Phe > L-Met > L-norLeu > L-Val > L-norVal > L-Ile > L-2-aminobutyrate >> L-Ala = L-Trp > L-Cys > L-Tyr > L-Thr [Bezsudnova 2017]
Cofactors in Thermococcus sp. CKU-1: pyridoxal 5'-phosphate (PLP, dependent on) [Bezsudnova 2017]
Specific activity in Thermococcus sp. CKU-1: 390 µmol/min/mg (pH 7.3, 90°C, substrate L-leucine) [Bezsudnova 2017]
Function in Thermococcus sp. CKU-1: evolution (branched-chain amino acid aminotransferases (BCATs) differ from other (S)-selective transaminases (TAs) in 3D-structure and organization of the PLP-binding domain. Unlike other (S)-selective TAs, BCATs belong to the PLP fold type IV and are characterized by the proton transfer on the re-face of PLP, in contrast to the si-specificity of proton transfer in fold type I (S)-selective TAs. Moreover, BCATs are the only (S)-selective enzymes within fold type IV TAs. Dual substrate recognition in BCATs is implemented via the lock and key mechanism without side-chain rearrangements of the active site residues. Another feature of the active site organization in BCATs is the binding of the substrate alpha-COOH group on the P-side of the active site near the PLP phosphate group. Close localization of two charged groups seems to increase the effectiveness of external aldimine formation in BCAT catalysis) [Bezsudnova 2017]; metabolism (BCAT are the key enzymes of BCAA metabolism in all organisms) [Bezsudnova 2017]; structure-function analysis and substrate specificity, comparisons, overview [Bezsudnova 2017]; physiological function (branched-chain amino acid aminotransferases (BCATs) catalyze reversible stereoselective transamination of branched-chain amino acids (BCAAs) L-leucine, L-isoleucine, and L-valine. The catalysis proceeds through the ping-pong mechanism with the assistance of the cofactor pyridoxal 5'-phosphate (PLP)) [Bezsudnova 2017]
Subunits in Thermococcus sp. CKU-1: homodimer (2 * 47500, SDS-PAGE) [Bezsudnova 2017]
pH optimum in Thermococcus sp. CKU-1: 7.3 (assay at) [Bezsudnova 2017]
Temperature optimum in Thermococcus sp. CKU-1: 90 °C (assay at) [Bezsudnova 2017]
Names used in Thermococcus sp. CKU-1: BcaT [Bezsudnova 2017]; branched-chain amino acid aminotransferase [Bezsudnova 2017]; IlvE [Bezsudnova 2017]

Protein in Enterobacter sp.: studied in [Hong 2010]
Substrates and products in Enterobacter sp.: 2-(3-hydroxy-1-adamantyl)-2-oxoethanoic acid + L-glutamate -> 3-hydroxyadamantylglycine + 2-oxoglutarate [Hong 2010]; 3-methyl-2-oxobutyric acid + L-glutamate -> L-valine + 2-oxoglutarate [Hong 2010]; 3-methyl-2-oxovaleric acid + L-glutamate -> L-isoleucine + 2-oxoglutarate [Hong 2010]; 4-methyl-2-oxovaleric acid + L-glutamate -> L-leucine + 2-oxoglutarate [Hong 2010]; trimethylpyruvate + L-glutamate -> L-tert-leucine + 2-oxoglutarate [Hong 2010]
Inhibitors (-) in Enterobacter sp.: 2-oxoglutarate [Hong 2010]; aminooxyacetic acid [Hong 2010]; gabaculine [Hong 2010]; hydroxylamine [Hong 2010]
KM in Enterobacter sp.: 0.06 mM for trimethylpyruvate (pH 8.0, 37°C) [Hong 2010]; 0.63 mM for 3-methyl-2-oxovaleric acid (pH 8.0, 37°C) [Hong 2010]; 0.78 mM for 3-methyl-2-oxobutyric acid (pH 8.0, 37°C) [Hong 2010]; 0.97 mM for 4-methyl-2-oxovaleric acid (pH 8.0, 37°C) [Hong 2010]; 9.52 mM for 2-(3-hydroxy-1-adamantyl)-2-oxoethanoic acid (pH 8.0, 37°C) [Hong 2010]
kcat in Enterobacter sp.: 2.59 s-1 for trimethylpyruvate (pH 8.0, 37°C) [Hong 2010]; 2.9 s-1 for 2-(3-hydroxy-1-adamantyl)-2-oxoethanoic acid (pH 8.0, 37°C) [Hong 2010]; 12.15 s-1 for 3-methyl-2-oxovaleric acid (pH 8.0, 37°C) [Hong 2010]; 12.45 s-1 for 3-methyl-2-oxobutyric acid (pH 8.0, 37°C) [Hong 2010]; 17.32 s-1 for 4-methyl-2-oxovaleric acid (pH 8.0, 37°C) [Hong 2010]
kcat/KM in Enterobacter sp.: 0.3 mM-1 s-1 for 2-(3-hydroxy-1-adamantyl)-2-oxoethanoic acid (pH 8.0, 37°C) [Hong 2010]; 15.96 mM-1 s-1 for 3-methyl-2-oxobutyric acid (pH 8.0, 37°C) [Hong 2010]; 17.85 mM-1 s-1 for 4-methyl-2-oxovaleric acid (pH 8.0, 37°C) [Hong 2010]; 19.29 mM-1 s-1 for 3-methyl-2-oxovaleric acid (pH 8.0, 37°C) [Hong 2010]; 43.16 mM-1 s-1 for trimethylpyruvate (pH 8.0, 37°C) [Hong 2010]
pH optimum in Enterobacter sp.: 7.5 [Hong 2010]
pH range in Enterobacter sp.: 6-9 (58% activity at pH 6.0, 78% activity at pH 9.0) [Hong 2010]
Cloning in Enterobacter sp.: His-tagged protein expressed in Escherichia coli BL21 [Hong 2010]
Purification in Enterobacter sp.: immobilized metal ion affinity chromatography (Ni2+) [Hong 2010]
Names used in Enterobacter sp.: branched chain aminotransferase [Hong 2010]

Protein in Pseudomonas aeruginosa: ilvE (O86428) [Bezsudnova 2017]
Reaction and mechanism in Pseudomonas aeruginosa: L-leucine + 2-oxoglutarate = 4-methyl-2-oxopentanoate + L-glutamate (reaction mechanism of aminotransferases via external aldimine, quinonoid intermediate, ketimine, and carbinolamine, overview) [Bezsudnova 2017]
Substrates and products in Pseudomonas aeruginosa: 2-oxovalerate + L-glutamate <=> norvaline + 2-oxoglutarate [Bezsudnova 2017]; 3-methyl-2-oxobutanoate + L-glutamate <=> L-valine + 2-oxoglutarate [Bezsudnova 2017]; 3-methyl-2-oxopentanoate + L-glutamate <=> L-isoleucine + 2-oxoglutarate [Bezsudnova 2017]; 4-methyl-2-oxopentanoate + L-glutamate <=> L-leucine + 2-oxoglutarate [Bezsudnova 2017]; L-isoleucine + 2-oxoglutarate <=> 3-methyl-2-oxopentanoate + L-glutamate [Bezsudnova 2017]; L-leucine + 2-oxoglutarate <=> 4-methyl-2-oxopentanoate + L-glutamate (high activity) [Bezsudnova 2017]; L-methionine + 2-oxoglutarate <=> 4-methylsulfanyl-2-oxobutanoate + L-glutamate [Bezsudnova 2017]; L-phenylalanine + 2-oxoglutarate <=> phenylpyruvate + L-glutamate [Bezsudnova 2017]; L-valine + 2-oxoglutarate <=> 3-methyl-2-oxobutanoate + L-glutamate [Bezsudnova 2017]; the substrate preference of 2-oxoacids is specific for 2-oxoglutarate, and for amino acids it is L-Leu > L-Ile > L-Val > L-norVal > L-Met > L-Phe. No activity with L-alanine, L-aspartate, L-glycine, L-serine, L-threonine, L-tryptophan, and L-tyrosine [Bezsudnova 2017]; norvaline + 2-oxoglutarate <=> 2-oxovalerate + L-glutamate [Bezsudnova 2017]
Cofactors in Pseudomonas aeruginosa: pyridoxal 5'-phosphate (PLP, dependent on) [Bezsudnova 2017]
KM in Pseudomonas aeruginosa: 0.4 mM for 2-oxoglutarate (pH 8.0, 37°C) [Bezsudnova 2017]; 1 mM for L-leucine (pH 8.0, 37°C) [Bezsudnova 2017]; 1 mM for 2-oxovalerate (pH 8.0, 37°C) [Bezsudnova 2017]; 1.2 mM for 3-methyl-2-oxopentanoate (pH 8.0, 37°C) [Bezsudnova 2017]; 18 mM for L-glutamate (pH 8.0, 37°C) [Bezsudnova 2017]
Specific activity in Pseudomonas aeruginosa: 90 µmol/min/mg (pH 8.0, 37°C, substrate L-leucine) [Bezsudnova 2017]
Function in Pseudomonas aeruginosa: evolution (branched-chain amino acid aminotransferases (BCATs) differ from other (S)-selective transaminases (TAs) in 3D-structure and organization of the PLP-binding domain. Unlike other (S)-selective TAs, BCATs belong to the PLP fold type IV and are characterized by the proton transfer on the re-face of PLP, in contrast to the si-specificity of proton transfer in fold type I (S)-selective TAs. Moreover, BCATs are the only (S)-selective enzymes within fold type IV TAs. Dual substrate recognition in BCATs is implemented via the lock and key mechanism without side-chain rearrangements of the active site residues. Another feature of the active site organization in BCATs is the binding of the substrate alpha-COOH group on the P-side of the active site near the PLP phosphate group. Close localization of two charged groups seems to increase the effectiveness of external aldimine formation in BCAT catalysis) [Bezsudnova 2017]; metabolism (BCAT are the key enzymes of BCAA metabolism in all organisms) [Bezsudnova 2017]; structure-function analysis and substrate specificity, comparisons, overview [Bezsudnova 2017]; physiological function (branched-chain amino acid aminotransferases (BCATs) catalyze reversible stereoselective transamination of branched-chain amino acids (BCAAs) L-leucine, L-isoleucine, and L-valine. The catalysis proceeds through the ping-pong mechanism with the assistance of the cofactor pyridoxal 5'-phosphate (PLP)) [Bezsudnova 2017]
Subunits in Pseudomonas aeruginosa: homotetramer (4 * 34000, SDS-PAGE) [Bezsudnova 2017]
pH optimum in Pseudomonas aeruginosa: 8 (assay at) [Bezsudnova 2017]
Temperature optimum in Pseudomonas aeruginosa: 37 °C (assay at) [Bezsudnova 2017]
Names used in Pseudomonas aeruginosa: BcaT [Bezsudnova 2017]; branched-chain amino acid aminotransferase [Bezsudnova 2017]; IlvE [Bezsudnova 2017]

Protein in Cucumis sativus var. sativus: A0A0A0KG15, A0A0A0LJI6, A0A0A0LN48 (A0A0A0KG15: monoecious Cucumis sativus L. var. sativus cv. WJE F10, and gynoecious Cucumis sativus L. var. sativus cv. WNE F8; A0A0A0LJI6: monoecious Cucumis sativus L. var. sativus cv. WJE F10, and gynoecious Cucumis sativus L. var. sativus cv. WNE F8; A0A0A0LN48: monoecious Cucumis sativus L. var. sativus cv. WJE F10, and gynoecious Cucumis sativus L. var. sativus cv. WNE F8) [Lee 2019]
Natural substrates and products in Cucumis sativus var. sativus: L-isoleucine + 2-oxoglutarate <=> 3-methyl-2-oxopentanoate + L-glutamate [Lee 2019]; L-leucine + 2-oxoglutarate <=> 4-methyl-2-oxopentanoate + L-glutamate [Lee 2019]; L-valine + 2-oxoglutarate <=> 3-methyl-2-oxobutanoate + L-glutamate [Lee 2019]
Cofactors in Cucumis sativus var. sativus: pyridoxal 5'-phosphate [Lee 2019]; pyridoxal 5'-phosphate (PLP) [Lee 2019]
Function in Cucumis sativus var. sativus: malfunction (isozymes CsBCAT2 and CsBCAT3 restore the growth of a bat1DELTA/bat2DELTA double knockout Saccharomyces cerevisiae strain, and isozymes CsBCAT3 and CsBCAT7, that show different substrate preferences, act in a reverse reaction. The transgenic approach demonstrates that the overexpression of the three CsBCATs results in early flowering phenotypes, which are associated with the upregulation of FLOWERING LOCUS T (FT) and SUPPRESSOR OF OVEREXPRESSION OF CONSTANS1 (SOC1) in a manner in which they are dependent on GIGANTEA (GI)/CONSTANS (CO) and SHORT VEGETATIVE PHASE (SVP)/FLOWERING LOCUS C (FLC) modules. The overexpressed CsBCAT isozymes with BCAT enzymatic activities affect the flowering time in transgenic Arabidopsis thaliana) [Lee 2019]; physiological function (the BCAT enzymes catalyze the interconversion of BCAAs to the branched-chain keto acids (BCKAs). There is an interconnection between branched-chain amino acid transferases (BCAT) genes, that function in branched-chain amino acid (BCAA) metabolism, and the flowering time in plants. The overexpressed CsBCAT isozymes with BCAT enzymatic activities affect the flowering time in transgenic Arabidopsis thaliana) [Lee 2019]
Localisation in Cucumis sativus var. sativus: mitochondrion [Lee 2019]
Source tissue in Cucumis sativus var. sativus: cotyledon [Lee 2019]; flower [Lee 2019]; leaf [Lee 2019]; isozymes CsBCAT2 and CsBCAT7 are highly expressed in the reproductive tissues, whereas isozyme CsBCAT3 expression is highly detected in the vegetative tissues, spatial expression profiling of the three BCAT genes in cucumber, overview [Lee 2019]; root [Lee 2019]; stem [Lee 2019]
Variants in Cucumis sativus var. sativus: phenotypic analysis of 35S::CsBCAT2 Arabidopsis thaliana transgenic plants, overview. CsBCATs regulate the expression levels of FT/SOC1 via control of GI/CO and the SVP/FLC expression, respectively, for the modulation of flowering in Arabidopsis thaliana [Lee 2019]; phenotypic analysis of 35S::CsBCAT3 Arabidopsis thaliana transgenic plants, overview. CsBCATs regulate the expression levels of FT/SOC1 via control of GI/CO and the SVP/FLC expression, respectively, for the modulation of flowering in Arabidopsis thaliana [Lee 2019]; phenotypic analysis of 35S::CsBCAT7 Arabidopsis thaliana transgenic plants, overview. CsBCATs regulate the expression levels of FT/SOC1 via control of GI/CO and the SVP/FLC expression, respectively, for the modulation of flowering in Arabidopsis thaliana [Lee 2019]
Cloning in Cucumis sativus var. sativus: locus name Csa2G020990, localization on chromosome 2: 2526524-2536725, DNA and amino acid sequence determination and analysis, sequence comparisons and phylogenetic tree, recombinant expression in Arabidosis thaliana ecotype Col-0, quantitative isozyme expression analysis, recombinant expression of GFP-tagged isozyme in Cucumis sativus protoplasts (35S::F1 ATPase N77:GFP is used as a mitochondrial targeting control), recombinant expression of His-tagged isozyme in Escherichia coli strain Rosetta(DE3) [Lee 2019]; locus name Csa2G352930, localization on chromosome 2: 16313915-16315681, DNA and amino acid sequence determination and analysis, sequence comparisons and phylogenetic tree, recombinant expression in Arabidosis thaliana ecotype Col-0, quantitative isozyme expression analysis, recombinant expression of GFP-tagged isozyme in Cucumis sativus protoplasts (35S::F1 ATPase N77:GFP is used as a mitochondrial targeting control), recombinant expression of His-tagged isozyme in Escherichia coli strain Rosetta(DE3) [Lee 2019]; locus name Csa6G496970, localization on chromosome 6: 24245649-24253151, DNA and amino acid sequence determination and analysis, sequence comparisons and phylogenetic tree, recombinant expression in Arabidosis thaliana ecotype Col-0, quantitative isozyme expression analysis, recombinant expression of GFP-tagged isozyme in Cucumis sativus protoplasts (35S::F1 ATPase N77:GFP is used as a mitochondrial targeting control), recombinant expression of His-tagged isozyme in Escherichia coli strain Rosetta(DE3) [Lee 2019]
Purification in Cucumis sativus var. sativus: recombinant His-tagged isozyme from Escherichia coli strain Rosetta(DE3) by nickel affinity chromatography [Lee 2019]
Names used in Cucumis sativus var. sativus: BcaT [Lee 2019]; branched-chain amino acid transferase [Lee 2019]; CsBCAT2 [Lee 2019]; CsBCAT3 [Lee 2019]; CsBCAT7 [Lee 2019]

References:
[Kido 1988] Kido, R. Pancreatic branched-chain-amino-acid aminotransferase (1988), Methods Enzymol., 166, 275-281.
[Diebold 2002] Diebold, R.; Schuster, J.; Daeschner, K.; Binder, S. The branched-chain amino acid transaminase gene family in Arabidopsis encodes plastid and mitochondrial proteins (2002), Plant Physiol., 129, 540-550.
[Schuster 2005] Schuster, J.; Binder, S. The mitochondrial branched-chain aminotransferase (AtBCAT-1) is capable to initiate degradation of leucine, isoleucine and valine in almost all tissues in Arabidopsis thaliana (2005), Plant Mol. Biol., 57, 241-254.
[Chen 2007] Chen, C.D.; Huang, T.F.; Lin, C.H.; Guan, H.H.; Hsieh, Y.C.; Lin, Y.H.; Huang, Y.C.; Liu, M.Y.; Chang, W.C.; Chen, C.J. Purification, crystallization and preliminary X-ray crystallographic analysis of branched-chain aminotransferase from Deinococcus radiodurans (2007), Acta Crystallogr. Sect. F, 63, 492-494.
[Saito 2007] Saito, M.; Nishimura, K.; Wakabayashi, S.; Kurihara, T.; Nagata, Y. Purification of branched-chain amino acid aminotransferase from Helicobacter pylori NCTC 11637 (2007), Amino Acids, 33, 445-449.
[Schuster 2006] Schuster, J.; Knill, T.; Reichelt, M.; Gershenzon, J.; Binder, S. Branched-chain aminotransferase4 is part of the chain elongation pathway in the biosynthesis of methionine-derived glucosinolates in Arabidopsis (2006), Plant Cell, 18, 2664-2679.
[Chen 2012] Chen, C.D.; Lin, C.H.; Chuankhayan, P.; Huang, Y.C.; Hsieh, Y.C.; Huang, T.F.; Guan, H.H.; Liu, M.Y.; Chang, W.C.; Chen, C.J. Crystal structures of complexes of the branched-chain aminotransferase from Deinococcus radiodurans with alpha-ketoisocaproate and L-glutamate suggest the radiation resistance of this enzyme for catalysis (2012), J. Bacteriol., 194, 6206-6216.
[Hong 2010] Hong, E.; Cha, M.; Yun, H.; Kim, B. Asymmetric synthesis of L-tert-leucine and L-3-hydroxyadamantylglycine using branched chain aminotransferase (2010), J. Mol. Catal. B, 66, 228-233.
[Laechler 2015] Laechler, K.; Imhof, J.; Reichelt, M.; Gershenzon, J.; Binder, S. The cytosolic branched-chain aminotransferases of Arabidopsis thaliana influence methionine supply, salvage and glucosinolate metabolism (2015), Plant Mol. Biol., 88, 119-131.
[Bezsudnova 2017] Bezsudnova, E.Y.; Boyko, K.M.; Popov, V.O. Properties of bacterial and archaeal branched-chain amino acid aminotransferases (2017), Biochemistry (Moscow), 82, 1572-1591 .
[Lee 2019] Lee, J.; Kim, Y.; Jung, Y.; Han, J.; Zhang, C.; Yun, C.; Lee, S. The overexpression of cucumber (Cucumis sativus L.) genes that encode the branched-chain amino acid transferase modulate flowering time in Arabidopsis thaliana (2019), Plant Cell Rep., 38, 25-35 .